Organism: Homo sapiens

Regulation collected from pathway and interaction resources:
AR (Androgen receptor) regulates transcription of [this gene product] [HTRIdb; PMID 20610535]
STAT6 (Signal transducer and activator of transcription 6) regulates transcription of [this gene product] [PAZAR; PMID 21828071]

Intercellular roles and location: cell surface, transmembrane, transporter

Target: SERINC4
Identifier: A6NH21
Protein name: Serine incorporator 4